Curated chemical-gene interactions, Comparative Toxicogenomics Database (part 5 of 5)
Organism: Boreogadus saida

- [Benzo(a)pyrene co-treated with the compound] results in decreased expression of SLC1A3 mRNA (PMID 34015484)
- [Benzo(a)pyrene co-treated with the compound] results in decreased expression of SLC20A2 mRNA (PMID 34015484)
- [Benzo(a)pyrene co-treated with the compound] results in increased expression of SLC22A1 mRNA (PMID 34015484)
- [Benzo(a)pyrene co-treated with the compound] results in decreased expression of SLC22A16 mRNA (PMID 34015484)
- [Benzo(a)pyrene co-treated with the compound] results in decreased expression of SLC22A17 mRNA (PMID 34015484)
- [Benzo(a)pyrene co-treated with the compound] results in decreased expression of SLC25A22 mRNA (PMID 34015484)
- [Benzo(a)pyrene co-treated with the compound] results in decreased expression of SLC25A24 mRNA (PMID 34015484)
- [Benzo(a)pyrene co-treated with the compound] results in increased expression of SLC25A35 mRNA (PMID 34015484)
- [Benzo(a)pyrene co-treated with the compound] results in decreased expression of SLC25A36 mRNA (PMID 34015484)
- [Benzo(a)pyrene co-treated with the compound] results in increased expression of SLC25A38 mRNA (PMID 34015484)
- [Benzo(a)pyrene co-treated with the compound] results in decreased expression of SLC25A48 mRNA (PMID 34015484)
- [Benzo(a)pyrene co-treated with the compound] results in increased expression of SLC26A10P mRNA (PMID 34015484)
- [Benzo(a)pyrene co-treated with the compound] results in increased expression of SLC26A11 mRNA (PMID 34015484)
- [Benzo(a)pyrene co-treated with the compound] results in increased expression of SLC26A9 mRNA (PMID 34015484)
- [Benzo(a)pyrene co-treated with the compound] results in decreased expression of SLC27A6 mRNA (PMID 34015484)
- [Benzo(a)pyrene co-treated with the compound] results in decreased expression of SLC28A3 mRNA (PMID 34015484)
- [Benzo(a)pyrene co-treated with the compound] results in increased expression of SLC2A3 mRNA (PMID 34015484)
- [Benzo(a)pyrene co-treated with the compound] results in increased expression of SLC2A4 mRNA (PMID 34015484)
- [Benzo(a)pyrene co-treated with the compound] results in decreased expression of SLC2A5 mRNA (PMID 34015484)
- [Benzo(a)pyrene co-treated with the compound] results in increased expression of SLC35A3 mRNA (PMID 34015484)
- [Benzo(a)pyrene co-treated with the compound] results in decreased expression of SLC35B4 mRNA (PMID 34015484)
- [Benzo(a)pyrene co-treated with the compound] results in decreased expression of SLC35G1 mRNA (PMID 34015484)
- [Benzo(a)pyrene co-treated with the compound] results in decreased expression of SLC36A3 mRNA (PMID 34015484)
- [Benzo(a)pyrene co-treated with the compound] results in decreased expression of SLC36A4 mRNA (PMID 34015484)
- [Benzo(a)pyrene co-treated with the compound] results in decreased expression of SLC39A4 mRNA (PMID 34015484)
- [Benzo(a)pyrene co-treated with the compound] results in decreased expression of SLC40A1 mRNA (PMID 34015484)
- [Benzo(a)pyrene co-treated with the compound] results in decreased expression of SLC43A2 mRNA (PMID 34015484)
- [Benzo(a)pyrene co-treated with the compound] results in decreased expression of SLC44A2 mRNA (PMID 34015484)
- [Benzo(a)pyrene co-treated with the compound] results in decreased expression of SLC44A5 mRNA (PMID 34015484)
- [Benzo(a)pyrene co-treated with the compound] results in increased expression of SLC4A11 mRNA (PMID 34015484)
- [Benzo(a)pyrene co-treated with the compound] results in decreased expression of SLC4A7 mRNA (PMID 34015484)
- [Benzo(a)pyrene co-treated with the compound] results in increased expression of SLC5A6 mRNA (PMID 34015484)
- [Benzo(a)pyrene co-treated with the compound] results in decreased expression of SLC6A19 mRNA (PMID 34015484)
- [Benzo(a)pyrene co-treated with the compound] results in increased expression of SLC7A1 mRNA (PMID 34015484)
- [Benzo(a)pyrene co-treated with the compound] results in increased expression of SLC7A5 mRNA (PMID 34015484)
- [Benzo(a)pyrene co-treated with the compound] results in increased expression of SLC7A6 mRNA (PMID 34015484)
- [Benzo(a)pyrene co-treated with the compound] results in increased expression of SLC9A1 mRNA (PMID 34015484)
- [Benzo(a)pyrene co-treated with the compound] results in decreased expression of SLC9B1 mRNA (PMID 34015484)
- [Benzo(a)pyrene co-treated with the compound] results in increased expression of SLCO5A1 mRNA (PMID 34015484)
- [Benzo(a)pyrene co-treated with the compound] results in increased expression of SLIT1 mRNA (PMID 34015484)
- [Benzo(a)pyrene co-treated with the compound] results in increased expression of SMAD9 mRNA (PMID 34015484)
- [Benzo(a)pyrene co-treated with the compound] results in decreased expression of SMAP2 mRNA (PMID 34015484)
- [Benzo(a)pyrene co-treated with the compound] results in increased expression of SMARCB1 mRNA (PMID 34015484)
- [Benzo(a)pyrene co-treated with the compound] results in decreased expression of SMCHD1 mRNA (PMID 34015484)
- [Benzo(a)pyrene co-treated with the compound] results in increased expression of SMIM12 mRNA (PMID 34015484)
- [Benzo(a)pyrene co-treated with the compound] results in decreased expression of SMPD2 mRNA (PMID 34015484)
- [Benzo(a)pyrene co-treated with the compound] results in decreased expression of SNUPN mRNA (PMID 34015484)
- [Benzo(a)pyrene co-treated with the compound] results in decreased expression of SNX1 mRNA (PMID 34015484)
- [Benzo(a)pyrene co-treated with the compound] results in increased expression of SNX17 mRNA (PMID 34015484)
- [Benzo(a)pyrene co-treated with the compound] results in decreased expression of SNX21 mRNA (PMID 34015484)
- [Benzo(a)pyrene co-treated with the compound] results in decreased expression of SNX5 mRNA (PMID 34015484)
- [Benzo(a)pyrene co-treated with the compound] results in decreased expression of SNX8 mRNA (PMID 34015484)
- [Benzo(a)pyrene co-treated with the compound] results in decreased expression of SOAT2 mRNA (PMID 34015484)
- [Benzo(a)pyrene co-treated with the compound] results in increased expression of SOBP mRNA (PMID 34015484)
- [Benzo(a)pyrene co-treated with the compound] results in decreased expression of SOX13 mRNA (PMID 34015484)
- [Benzo(a)pyrene co-treated with the compound] results in increased expression of SOX4 mRNA (PMID 34015484)
- [Benzo(a)pyrene co-treated with the compound] results in decreased expression of SOX9 mRNA (PMID 34015484)
- [Benzo(a)pyrene co-treated with the compound] results in decreased expression of SP4 mRNA (PMID 34015484)
- [Benzo(a)pyrene co-treated with the compound] results in decreased expression of SP6 mRNA (PMID 34015484)
- [Benzo(a)pyrene co-treated with the compound] results in decreased expression of SPATA13 mRNA (PMID 34015484)
- [Benzo(a)pyrene co-treated with the compound] results in decreased expression of SPDL1 mRNA (PMID 34015484)
- [Benzo(a)pyrene co-treated with the compound] results in increased expression of SPEF2 mRNA (PMID 34015484)
- [Benzo(a)pyrene co-treated with the compound] results in decreased expression of SPEG mRNA (PMID 34015484)
- [Benzo(a)pyrene co-treated with the compound] results in decreased expression of SPIDR mRNA (PMID 34015484)
- [Benzo(a)pyrene co-treated with the compound] results in decreased expression of SPOCK2 mRNA (PMID 34015484)
- [Benzo(a)pyrene co-treated with the compound] results in decreased expression of SSH3 mRNA (PMID 34015484)
- [Benzo(a)pyrene co-treated with the compound] results in increased expression of SSPO mRNA (PMID 34015484)
- [Benzo(a)pyrene co-treated with the compound] results in decreased expression of SSTR2 mRNA (PMID 34015484)
- [Benzo(a)pyrene co-treated with the compound] results in decreased expression of SSX2IP mRNA (PMID 34015484)
- [Benzo(a)pyrene co-treated with the compound] results in increased expression of ST14 mRNA (PMID 34015484)
- [Benzo(a)pyrene co-treated with the compound] results in decreased expression of ST3GAL3 mRNA (PMID 34015484)
- [Benzo(a)pyrene co-treated with the compound] results in decreased expression of ST3GAL5 mRNA (PMID 34015484)
- [Benzo(a)pyrene co-treated with the compound] results in decreased expression of ST5 mRNA (PMID 34015484)
- [Benzo(a)pyrene co-treated with the compound] results in decreased expression of ST8SIA1 mRNA (PMID 34015484)
- [Benzo(a)pyrene co-treated with the compound] results in increased expression of STAP2 mRNA (PMID 34015484)
- [Benzo(a)pyrene co-treated with the compound] results in decreased expression of STAT4 mRNA (PMID 34015484)
- [Benzo(a)pyrene co-treated with the compound] results in increased expression of STK24 mRNA (PMID 34015484)
- [Benzo(a)pyrene co-treated with the compound] results in decreased expression of STON1-GTF2A1L mRNA (PMID 34015484)
- [Benzo(a)pyrene co-treated with the compound] results in increased expression of STOX2 mRNA (PMID 34015484)
- [Benzo(a)pyrene co-treated with the compound] results in decreased expression of STX12 mRNA (PMID 34015484)
- [Benzo(a)pyrene co-treated with the compound] results in decreased expression of STX19 mRNA (PMID 34015484)
- [Benzo(a)pyrene co-treated with the compound] results in increased expression of STXBP1 mRNA (PMID 34015484)
- [Benzo(a)pyrene co-treated with the compound] results in decreased expression of STXBP4 mRNA (PMID 34015484)
- [Benzo(a)pyrene co-treated with the compound] results in increased expression of STXBP5 mRNA (PMID 34015484)
- [Benzo(a)pyrene co-treated with the compound] results in decreased expression of STXBP6 mRNA (PMID 34015484)
- [Benzo(a)pyrene co-treated with the compound] results in increased expression of SUFU mRNA (PMID 34015484)
- [Benzo(a)pyrene co-treated with the compound] results in increased expression of SULF1 mRNA (PMID 34015484)
- [Benzo(a)pyrene co-treated with the compound] results in increased expression of SULT1C3 mRNA (PMID 34015484)
- [Benzo(a)pyrene co-treated with the compound] results in decreased expression of SUOX mRNA (PMID 34015484)
- [Benzo(a)pyrene co-treated with the compound] results in decreased expression of SURF2 mRNA (PMID 34015484)
- [Benzo(a)pyrene co-treated with the compound] results in increased expression of SYNE2 mRNA (PMID 34015484)
- [Benzo(a)pyrene co-treated with the compound] results in increased expression of SYTL2 mRNA (PMID 34015484)
- [Benzo(a)pyrene co-treated with the compound] results in decreased expression of TACR1 mRNA (PMID 34015484)
- [Benzo(a)pyrene co-treated with the compound] results in decreased expression of TAF1B mRNA (PMID 34015484)
- [Benzo(a)pyrene co-treated with the compound] results in decreased expression of TAF1C mRNA (PMID 34015484)
- [Benzo(a)pyrene co-treated with the compound] results in decreased expression of TAGAP mRNA (PMID 34015484)
- [Benzo(a)pyrene co-treated with the compound] results in increased expression of TANK mRNA (PMID 34015484)
- [Benzo(a)pyrene co-treated with the compound] results in decreased expression of TBC1D8 mRNA (PMID 34015484)
- [Benzo(a)pyrene co-treated with the compound] results in decreased expression of TCTN2 mRNA (PMID 34015484)
- [Benzo(a)pyrene co-treated with the compound] results in decreased expression of TDO2 mRNA (PMID 34015484)
- [Benzo(a)pyrene co-treated with the compound] results in increased expression of TECTA mRNA (PMID 34015484)
- [Benzo(a)pyrene co-treated with the compound] results in decreased expression of TEF mRNA (PMID 34015484)
- [Benzo(a)pyrene co-treated with the compound] results in increased expression of TENM3 mRNA (PMID 34015484)
- [Benzo(a)pyrene co-treated with the compound] results in decreased expression of TERT mRNA (PMID 34015484)
- [Benzo(a)pyrene co-treated with the compound] results in decreased expression of TFAP4 mRNA (PMID 34015484)
- [Benzo(a)pyrene co-treated with the compound] results in increased expression of TG mRNA (PMID 34015484)
- [Benzo(a)pyrene co-treated with the compound] results in increased expression of TGIF2-RAB5IF mRNA (PMID 34015484)
- [Benzo(a)pyrene co-treated with the compound] results in increased expression of TGM3 mRNA (PMID 34015484)
- [Benzo(a)pyrene co-treated with the compound] results in decreased expression of THBS1 mRNA (PMID 34015484)
- [Benzo(a)pyrene co-treated with the compound] results in increased expression of THBS2 mRNA (PMID 34015484)
- [Benzo(a)pyrene co-treated with the compound] results in increased expression of THEM5 mRNA (PMID 34015484)
- [Benzo(a)pyrene co-treated with the compound] results in increased expression of THEM6 mRNA (PMID 34015484)
- [Benzo(a)pyrene co-treated with the compound] results in increased expression of THRA mRNA (PMID 34015484)
- [Benzo(a)pyrene co-treated with the compound] results in decreased expression of THTPA mRNA (PMID 34015484)
- [Benzo(a)pyrene co-treated with the compound] results in increased expression of TIMMDC1 mRNA (PMID 34015484)
- [Benzo(a)pyrene co-treated with the compound] results in decreased expression of TIMP2 mRNA (PMID 34015484)
- [Benzo(a)pyrene co-treated with the compound] results in increased expression of TIPARP mRNA (PMID 34015484)
- [Benzo(a)pyrene co-treated with the compound] results in decreased expression of TJP3 mRNA (PMID 34015484)
- [Benzo(a)pyrene co-treated with the compound] results in decreased expression of TLCD4 mRNA (PMID 34015484)
- [Benzo(a)pyrene co-treated with the compound] results in decreased expression of TLE3 mRNA (PMID 34015484)
- [Benzo(a)pyrene co-treated with the compound] results in increased expression of TLL1 mRNA (PMID 34015484)
- [Benzo(a)pyrene co-treated with the compound] results in decreased expression of TLN2 mRNA (PMID 34015484)
- [Benzo(a)pyrene co-treated with the compound] results in decreased expression of TLR7 mRNA (PMID 34015484)
- [Benzo(a)pyrene co-treated with the compound] results in decreased expression of TM4SF4 mRNA (PMID 34015484)
- [Benzo(a)pyrene co-treated with the compound] results in decreased expression of TMEM117 mRNA (PMID 34015484)
- [Benzo(a)pyrene co-treated with the compound] results in decreased expression of TMEM120B mRNA (PMID 34015484)
- [Benzo(a)pyrene co-treated with the compound] results in increased expression of TMEM131 mRNA (PMID 34015484)
- [Benzo(a)pyrene co-treated with the compound] results in decreased expression of TMEM135 mRNA (PMID 34015484)
- [Benzo(a)pyrene co-treated with the compound] results in increased expression of TMEM145 mRNA (PMID 34015484)
- [Benzo(a)pyrene co-treated with the compound] results in decreased expression of TMEM179B mRNA (PMID 34015484)
- [Benzo(a)pyrene co-treated with the compound] results in decreased expression of TMEM184B mRNA (PMID 34015484)
- [Benzo(a)pyrene co-treated with the compound] results in increased expression of TMEM208 mRNA (PMID 34015484)
- [Benzo(a)pyrene co-treated with the compound] results in decreased expression of TMEM222 mRNA (PMID 34015484)
- [Benzo(a)pyrene co-treated with the compound] results in increased expression of TMEM223 mRNA (PMID 34015484)
- [Benzo(a)pyrene co-treated with the compound] results in decreased expression of TMEM268 mRNA (PMID 34015484)
- [Benzo(a)pyrene co-treated with the compound] results in decreased expression of TMEM45B mRNA (PMID 34015484)
- [Benzo(a)pyrene co-treated with the compound] results in increased expression of TMEM64 mRNA (PMID 34015484)
- [Benzo(a)pyrene co-treated with the compound] results in decreased expression of TMEM86B mRNA (PMID 34015484)
- [Benzo(a)pyrene co-treated with the compound] results in increased expression of TMEM91 mRNA (PMID 34015484)
- [Benzo(a)pyrene co-treated with the compound] results in decreased expression of TMEM98 mRNA (PMID 34015484)
- [Benzo(a)pyrene co-treated with the compound] results in decreased expression of TMPRSS9 mRNA (PMID 34015484)
- [Benzo(a)pyrene co-treated with the compound] results in increased expression of TMX2-CTNND1 mRNA (PMID 34015484)
- [Benzo(a)pyrene co-treated with the compound] results in increased expression of TNF mRNA (PMID 34015484)
- [Benzo(a)pyrene co-treated with the compound] results in increased expression of TNFAIP3 mRNA (PMID 34015484)
- [Benzo(a)pyrene co-treated with the compound] results in decreased expression of TNFRSF19 mRNA (PMID 34015484)
- [Benzo(a)pyrene co-treated with the compound] results in increased expression of TNNI3K mRNA (PMID 34015484)
- [Benzo(a)pyrene co-treated with the compound] results in increased expression of TNNT3 mRNA (PMID 34015484)
- [Benzo(a)pyrene co-treated with the compound] results in decreased expression of TNRC6C mRNA (PMID 34015484)
- [Benzo(a)pyrene co-treated with the compound] results in decreased expression of TOM1 mRNA (PMID 34015484)
- [Benzo(a)pyrene co-treated with the compound] results in decreased expression of TOM1L2 mRNA (PMID 34015484)
- [Benzo(a)pyrene co-treated with the compound] results in decreased expression of TP53BP1 mRNA (PMID 34015484)
- [Benzo(a)pyrene co-treated with the compound] results in increased expression of TP53I11 mRNA (PMID 34015484)
- [Benzo(a)pyrene co-treated with the compound] results in decreased expression of TP53INP1 mRNA (PMID 34015484)
- [Benzo(a)pyrene co-treated with the compound] results in increased expression of TP63 mRNA (PMID 34015484)
- [Benzo(a)pyrene co-treated with the compound] results in decreased expression of TP73 mRNA (PMID 34015484)
- [Benzo(a)pyrene co-treated with the compound] results in decreased expression of TPPP3 mRNA (PMID 34015484)
- [Benzo(a)pyrene co-treated with the compound] results in increased expression of TRAPPC12 mRNA (PMID 34015484)
- [Benzo(a)pyrene co-treated with the compound] results in increased expression of TRIB2 mRNA (PMID 34015484)
- [Benzo(a)pyrene co-treated with the compound] results in decreased expression of TRIM35 mRNA (PMID 34015484)
- [Benzo(a)pyrene co-treated with the compound] results in decreased expression of TRIT1 mRNA (PMID 34015484)
- [Benzo(a)pyrene co-treated with the compound] results in decreased expression of TRMT2B mRNA (PMID 34015484)
- [Benzo(a)pyrene co-treated with the compound] results in increased expression of TRPC7 mRNA (PMID 34015484)
- [Benzo(a)pyrene co-treated with the compound] results in decreased expression of TRPM6 mRNA (PMID 34015484)
- [Benzo(a)pyrene co-treated with the compound] results in increased expression of TRPV1 mRNA (PMID 34015484)
- [Benzo(a)pyrene co-treated with the compound] results in increased expression of TRPV4 mRNA (PMID 34015484)
- [Benzo(a)pyrene co-treated with the compound] results in increased expression of TSC22D3 mRNA (PMID 34015484)
- [Benzo(a)pyrene co-treated with the compound] results in increased expression of TSFM mRNA (PMID 34015484)
- [Benzo(a)pyrene co-treated with the compound] results in increased expression of TSPAN33 mRNA (PMID 34015484)
- [Benzo(a)pyrene co-treated with the compound] results in decreased expression of TSPAN5 mRNA (PMID 34015484)
- [Benzo(a)pyrene co-treated with the compound] results in decreased expression of TSPAN7 mRNA (PMID 34015484)
- [Benzo(a)pyrene co-treated with the compound] results in increased expression of TTBK2 mRNA (PMID 34015484)
- [Benzo(a)pyrene co-treated with the compound] results in increased expression of TTC8 mRNA (PMID 34015484)
- [Benzo(a)pyrene co-treated with the compound] results in increased expression of TTYH1 mRNA (PMID 34015484)
- [Benzo(a)pyrene co-treated with the compound] results in decreased expression of TUBG1 mRNA (PMID 34015484)
- [Benzo(a)pyrene co-treated with the compound] results in decreased expression of TXNIP mRNA (PMID 34015484)
- [Benzo(a)pyrene co-treated with the compound] results in decreased expression of UCP1 mRNA (PMID 34015484)
- [Benzo(a)pyrene co-treated with the compound] results in increased expression of UCP2 mRNA (PMID 34015484)
- [Benzo(a)pyrene co-treated with the compound] results in decreased expression of UGDH mRNA (PMID 34015484)
- [Benzo(a)pyrene co-treated with the compound] results in decreased expression of UGP2 mRNA (PMID 34015484)
- [Benzo(a)pyrene co-treated with the compound] results in decreased expression of UGT1A8 mRNA (PMID 34015484)
- [Benzo(a)pyrene co-treated with the compound] results in decreased expression of UGT8 mRNA (PMID 34015484)
- [Benzo(a)pyrene co-treated with the compound] results in decreased expression of ULK1 mRNA (PMID 34015484)
- [Benzo(a)pyrene co-treated with the compound] results in decreased expression of ULK3 mRNA (PMID 34015484)
- [Benzo(a)pyrene co-treated with the compound] results in increased expression of UMPS mRNA (PMID 34015484)
- [Benzo(a)pyrene co-treated with the compound] results in decreased expression of UNC119B mRNA (PMID 34015484)
- [Benzo(a)pyrene co-treated with the compound] results in decreased expression of USH1C mRNA (PMID 34015484)
- [Benzo(a)pyrene co-treated with the compound] results in increased expression of USP21 mRNA (PMID 34015484)
- [Benzo(a)pyrene co-treated with the compound] results in increased expression of USP31 mRNA (PMID 34015484)
- [Benzo(a)pyrene co-treated with the compound] results in increased expression of USP53 mRNA (PMID 34015484)
- [Benzo(a)pyrene co-treated with the compound] results in increased expression of UTP20 mRNA (PMID 34015484)
- [Benzo(a)pyrene co-treated with the compound] results in increased expression of VAMP8 mRNA (PMID 34015484)
- [Benzo(a)pyrene co-treated with the compound] results in increased expression of VARS1 mRNA (PMID 34015484)
- [Benzo(a)pyrene co-treated with the compound] results in decreased expression of VASH1 mRNA (PMID 34015484)
- [Benzo(a)pyrene co-treated with the compound] results in increased expression of VAT1L mRNA (PMID 34015484)
- [Benzo(a)pyrene co-treated with the compound] results in increased expression of VEGFA mRNA (PMID 34015484)
- [Benzo(a)pyrene co-treated with the compound] results in increased expression of VGLL4 mRNA (PMID 34015484)
- [Benzo(a)pyrene co-treated with the compound] results in increased expression of VMP1 mRNA (PMID 34015484)
- [Benzo(a)pyrene co-treated with the compound] results in decreased expression of VPS9D1 mRNA (PMID 34015484)
- [Benzo(a)pyrene co-treated with the compound] results in increased expression of WDR35 mRNA (PMID 34015484)
- [Benzo(a)pyrene co-treated with the compound] results in increased expression of WDR47 mRNA (PMID 34015484)
- [Benzo(a)pyrene co-treated with the compound] results in increased expression of WLS mRNA (PMID 34015484)
- [Benzo(a)pyrene co-treated with the compound] results in decreased expression of WNK2 mRNA (PMID 34015484)
- [Benzo(a)pyrene co-treated with the compound] results in increased expression of WNT5A mRNA (PMID 34015484)
- [Benzo(a)pyrene co-treated with the compound] results in decreased expression of WNT5B mRNA (PMID 34015484)
- [Benzo(a)pyrene co-treated with the compound] results in decreased expression of WWOX mRNA (PMID 34015484)
- [Benzo(a)pyrene co-treated with the compound] results in decreased expression of XPR1 mRNA (PMID 34015484)
- [Benzo(a)pyrene co-treated with the compound] results in increased expression of XYLT1 mRNA (PMID 34015484)
- [Benzo(a)pyrene co-treated with the compound] results in increased expression of XYLT2 mRNA (PMID 34015484)
- [Benzo(a)pyrene co-treated with the compound] results in increased expression of YAP1 mRNA (PMID 34015484)
- [Benzo(a)pyrene co-treated with the compound] results in increased expression of YJEFN3 mRNA (PMID 34015484)
- [Benzo(a)pyrene co-treated with the compound] results in increased expression of YPEL1 mRNA (PMID 34015484)
- [Benzo(a)pyrene co-treated with the compound] results in decreased expression of YPEL3 mRNA (PMID 34015484)
- [Benzo(a)pyrene co-treated with the compound] results in decreased expression of ZAP70 mRNA (PMID 34015484)
- [Benzo(a)pyrene co-treated with the compound] results in decreased expression of ZBTB16 mRNA (PMID 34015484)
- [Benzo(a)pyrene co-treated with the compound] results in decreased expression of ZBTB20 mRNA (PMID 34015484)
- [Benzo(a)pyrene co-treated with the compound] results in increased expression of ZBTB40 mRNA (PMID 34015484)
- [Benzo(a)pyrene co-treated with the compound] results in increased expression of ZBTB7B mRNA (PMID 34015484)
- [Benzo(a)pyrene co-treated with the compound] affects the expression of ZC3H12A mRNA (PMID 34015484)
- [Benzo(a)pyrene co-treated with the compound] results in decreased expression of ZC3H6 mRNA (PMID 34015484)
- [Benzo(a)pyrene co-treated with the compound] results in decreased expression of ZCCHC24 mRNA (PMID 34015484)
- [Benzo(a)pyrene co-treated with the compound] affects the expression of ZDHHC12 mRNA (PMID 34015484)
- [Benzo(a)pyrene co-treated with the compound] results in decreased expression of ZDHHC8 mRNA (PMID 34015484)
- [Benzo(a)pyrene co-treated with the compound] results in increased expression of ZFTRAF1 mRNA (PMID 34015484)
- [Benzo(a)pyrene co-treated with the compound] results in decreased expression of ZFYVE9 mRNA (PMID 34015484)
- [Benzo(a)pyrene co-treated with the compound] results in decreased expression of ZNF362 mRNA (PMID 34015484)
- [Benzo(a)pyrene co-treated with the compound] results in decreased expression of ZNF366 mRNA (PMID 34015484)
- [Benzo(a)pyrene co-treated with the compound] results in increased expression of ZNF367 mRNA (PMID 34015484)
- [Benzo(a)pyrene co-treated with the compound] results in increased expression of ZNF385C mRNA (PMID 34015484)
- [Benzo(a)pyrene co-treated with the compound] results in increased expression of ZNF503 mRNA (PMID 34015484)
- [Benzo(a)pyrene co-treated with the compound] results in increased expression of ZNF608 mRNA (PMID 34015484)
- [Benzo(a)pyrene co-treated with the compound] results in decreased expression of ZNF618 mRNA (PMID 34015484)
- [Benzo(a)pyrene co-treated with the compound] results in increased expression of ZNF703 mRNA (PMID 34015484)
- [Benzo(a)pyrene co-treated with the compound] results in decreased expression of ZNF710 mRNA (PMID 34015484)
- [Benzo(a)pyrene co-treated with the compound] results in decreased expression of ZNF827 mRNA (PMID 34015484)
- [Benzo(a)pyrene co-treated with the compound] results in increased expression of ZNFX1 mRNA (PMID 34015484)
- [Benzo(a)pyrene co-treated with the compound] results in decreased expression of ZNRF3 mRNA (PMID 34015484)
- [Benzo(a)pyrene co-treated with the compound] results in increased expression of ZP3 mRNA (PMID 34015484)
- [Benzo(a)pyrene co-treated with the compound] results in increased expression of ZP4 mRNA (PMID 34015484)
- [Benzo(a)pyrene co-treated with the compound] results in increased expression of ZRANB1 mRNA (PMID 34015484)

Compound: Ethinyl Estradiol (MeSH D004997)
